# Thiourocanic acid
KEGG compound C05571

[Properties]
Formula: C6H6N2O2S
Exact mass: 170.0150
Mol weight: 170.19

[Reactions]
Ergothioneine <=> Thiourocanic acid + Trimethylamine (R04877)

[Pathways]
Histidine metabolism (map00340)
Metabolic pathways (map01100)

[Cross-references]
PubChem: 7897
NIKKAJI: J2.368.053J
